Organism: Homo sapiens

Regulation collected from pathway and interaction resources:
1. MYC (Myc proto-oncogene protein) activates [this gene product] [SPIKE; PMID 17093053]
2. Binding partners, no direction known: IKBKG [InnateDB, Lit-BM-17; PMID 20098747]; NOP10 [HINT, HuRI, IntAct; PMID 25910212, 33883742, 33961781, 34782750, 35418675, 38272871, 25416956, 30021884, 31515488, 32296183]; PRNP [Lit-BM-17, SPIKE; PMID 18482256]; PRNP [Lit-BM-17, SPIKE; PMID 18482256]

Intercellular roles and location: intracellular

Target: NHP2
Identifier: Q9NX24
Protein name: H/ACA ribonucleoprotein complex subunit 2